Relations of Homo sapiens GPAT3 in HumanCyc, through Pathway Commons
Pathway Commons derived these pairs by rule from the database's reactions. Any PMIDs belong to those reactions, and may not test the pair.

GPAT3 catalyses a step that follows the step catalysed by ADPRM; GDE1 [PMID 10760272, 12576545, 20797612]; GDPD1; GDPD2; GDPD4; GDPD5; GK [PMID 9719371]; GK2; GK3; GK5; GPCPD1; GPD1 [PMID 3943520, 7772607, 16460752]; SLC37A1.
GPAT3 catalyses a step that precedes the step catalysed by AACS [PMID 7061490, 9212163, 9461603, 12623130, 15367102, 16495223 and 9 more]; ABHD14B [PMID 31478652]; ACAA1 [PMID 6766863, 11330072]; ACAA2 [PMID 18371312]; ACAT1 [PMID 5725512, 17371050]; ACAT2 [PMID 15733928]; ACLY [PMID 1371749, 9212163, 9461603, 15367102, 16495223, 16620771 and 13 more]; ACSBG1 [PMID 9212163, 9461603, 10954726, 12975357, 15367102, 16371355 and 8 more]; ACSBG2 [PMID 9212163, 9461603, 10954726, 12975357, 15367102, 16371355 and 8 more]; ACSF3 [PMID 21846720]; ACSL1 [PMID 9212163, 9461603, 10548543, 15367102, 16495223, 16620771 and 8 more]; ACSL3 [PMID 9212163, 9461603, 10548543, 11889465, 12525535, 15367102 and 12 more]; ACSL6 [PMID 9212163, 9461603, 10548543, 15367102, 15655248, 16495223 and 9 more]; ACSM1 [PMID 10434065, 11470804]; ACSM3; ACSM4; ACSM5; ACSM6; ACSS1; ACSS2 [PMID 9212163, 9461603, 10843999, 15367102, 16495223, 16620771 and 6 more]; ACSS3; ALDH1B1; ALDH3A1; ALDH3B1; ALDH3B2.
GPAT3 catalyses a step that precedes the step catalysed by ALDH6A1 [PMID 1527093, 10947204]; BCKDHA [PMID 2365818, 3718468, 9621512]; BCKDHB [PMID 2365818, 3718468, 9621512]; CPT1A [PMID 9691089]; CPT1B [PMID 9344464]; CPT1C; CPT2 [PMID 1528846]; DBT [PMID 2365818, 3718468, 9621512]; DHTKD1 [PMID 23141293]; DLD [PMID 2365818, 3718468, 9621512]; HADHB [PMID 7639525]; SCP2 [PMID 10706581]; SLC27A2 [PMID 9212163, 9461603, 10198260, 10479480, 10749848, 11980911 and 11 more]; SLC27A4 [PMID 15653672]; SLC27A5 [PMID 9212163, 9461603, 10479480, 10749848, 11980911, 15367102 and 8 more].